Nanos2 (MGI:MGI:2676627)
GO-CAM causal activity model. Organism: Mus musculus.

Annotated activities:
- Nanos2 has mRNA binding; input Rhox13 [PMID 22190708]
- Nanos2 acts causally upstream of or within spermatogenesis (occurs in germ cell of testis) [PMID 12947200]
- Nanos2 acts causally upstream of or within cell quiescence (occurs in male germ cell) [PMID 24183939]
Other statements:
- Nanos2 (located in perinuclear region of cytoplasm) [PMID 22190708]